schizophrenia
Homo sapiens, PhosphoSitePlus disease-associated sites

Proteins with increased modification (2):
- SP4 (Sp4 transcription factor): S770-p increased (in BD cerebellum postmortem, in cerebellum schizophrenia postmortem); PMID 26049820
- STMN1 (stathmin 1): S25-p increased (increased in some schizophrenic patients; decreased in patients with Alzheimer's disease); S38-p increased (increased in some schizophrenic patients; not significantly changed in patients with the Alzheimer's disease); PMID 16925597

Proteins with decreased modification (1):
- GSK3B (glycogen synthase kinase 3 beta): S9-p decreased; PMID 14745448

Proteins with other changes (1):
- SYN3 (synapsin III): S470-p mutation of site; PMID 15900227
